Glucose-6-phosphate isomerase (Aldose 1-epimerase, Solyc02g087800.2, UniProt K4BBT6)

Organism: not recorded
Copies in the complex: 2

Function
Converts alpha-aldose to the beta-anomer.

Reactions catalysed
Fructose 6-phosphate <=> Glucose 6-phosphate
β-D-Glucose 6-phosphate <=> Fructose 6-phosphate